phospholipid:diacylglycerol acyltransferase
Rhea reaction RHEA:77739

Enzyme classification: EC 2.3.1.158, phospholipid:diacylglycerol acyltransferase
Equation: a glycerophospholipid + a 1,2-diacylglycerol = a 1-acyl-sn-glycero-3-phospholipid + a triacylglycerol
Left side:
- a glycerophospholipid [1,2-diacyl-sn-glycero-3-phospholipid]: CHEBI:136912; formula C5H5O8PR3, charge -1; SMILES [1*]C(=O)OC[C@H](COP(=O)([O-])O[3*])OC([2*])=O
- a 1,2-diacylglycerol [1,2-diglyceride]: CHEBI:49172; formula C5H6O5R2, charge 0; SMILES [1*]C(=O)OCC(CO)OC([2*])=O
Right side:
- a 1-acyl-sn-glycero-3-phospholipid [1-acyl-sn-glycero-3-phospholipid]: CHEBI:169977; formula C4H6O7PR2, charge -1; SMILES [1*]C(=O)OC[C@@H](O)COP(=O)([O-])O[2*]
- a triacylglycerol [triglyceride]: CHEBI:17855; formula C6H5O6R3, charge 0; SMILES [1*]C(=O)OCC(COC([3*])=O)OC([2*])=O
Reaction SMILES (left to right): [1*]C(=O)OC[C@H](COP(=O)([O-])O[3*])OC([2*])=O.[1*]C(=O)OCC(CO)OC([2*])=O>>[1*]C(=O)OC[C@@H](O)COP(=O)([O-])O[2*].[1*]C(=O)OCC(COC([3*])=O)OC([2*])=O
Status: approved, chemically balanced.
General form of 2 reaction(s):
- a 1,2-diacylglycerol + a 1,2-diacyl-sn-glycero-3-phosphocholine = a triacylglycerol + a 1-acyl-sn-glycero-3-phosphocholine (RHEA:77743)
- a 1,2-diacylglycerol + a 1,2-diacyl-sn-glycero-3-phosphoethanolamine = a triacylglycerol + a 1-acyl-sn-glycero-3-phosphoethanolamine (RHEA:77747)

Literature: PMID:10829075
